MNXR158724: Acyl Coenzyme A:Cholesterol O-Acyltransferase

Reaction: Cholesterol-Ester-5-Tetra + CoA = (5Z)-tetradecenoyl-CoA + cholesterol
Not balanced or not checked.
Compounds:
- Cholesterol-Ester-5-Tetra (MNXM1092246; biggM:M01470)
- CoA (MNXM727276; chebi:57287), C21H32N7O16P3S, charge -4, SMILES CC(C)(COP(=O)([O-])OP(=O)([O-])OC[C@H]1O[C@@H](N2C=NC3=C2N=CN=C3N)[C@H](O)[C@@H]1OP(=O)([O-])[O-])[C@@H](O)C(=O)NCCC(=O)NCCS
- (5Z)-tetradecenoyl-CoA (MNXM1101197; chebi:84650), C35H56N7O17P3S, charge -4, SMILES CCCCCCCC/C=C\CCCC(=O)SCCNC(=O)CCNC(=O)[C@H](O)C(C)(C)COP(=O)([O-])OP(=O)([O-])OC[C@H]1O[C@@H](N2C=NC3=C2N=CN=C3N)[C@H](O)[C@@H]1OP(=O)([O-])[O-]
- cholesterol (MNXM726122; chebi:16113), C27H46O, charge 0, SMILES CC(C)CCC[C@@H](C)[C@H]1CC[C@H]2[C@@H]3CC=C4C[C@@H](O)CC[C@]4(C)[C@H]3CC[C@]12C

The same reaction in each source database:
- BiGG HMR_3630 (Acyl Coenzyme A:Cholesterol O-Acyltransferase): Coenzyme A + Cholesterol-Ester-5-Tetra = Chsterol c + 5Z-Tetradecenoyl Coenzyme A
